Pathway: zymosterol biosynthesis
Organism: Eremothecium gossypii (strain ATCC 10895 / CBS 109.51 / FGSC 9923 / NRRL Y-1056) (Yeast) (Ashbya gossypii)

Class: Steroid biosynthesis

Sub-pathway: zymosterol from lanosterol
Step 1 of 6: Lanosterol 14-alpha demethylase, gene ERG11 (ADR162W), UniProt Q759W0, EC 1.14.14.154
  a 14alpha-methyl steroid + 3 reduced [NADPH--hemoprotein reductase] + 3 O2 => a Delta(14) steroid + formate + 3 oxidized [NADPH--hemoprotein reductase] + 4 H2O + 4 H(+) [RHEA:54028]
  a 14alpha-methyl steroid + reduced [NADPH--hemoprotein reductase] + O2 => a 14alpha-hydroxymethyl steroid + oxidized [NADPH--hemoprotein reductase] + H2O + H(+) [RHEA:68060]
  a 14alpha-hydroxymethyl steroid + reduced [NADPH--hemoprotein reductase] + O2 => a 14alpha-formyl steroid + oxidized [NADPH--hemoprotein reductase] + 2 H2O + H(+) [RHEA:68064]
  a 14alpha-formyl steroid + reduced [NADPH--hemoprotein reductase] + O2 => a Delta(14) steroid + formate + oxidized [NADPH--hemoprotein reductase] + H2O + 2 H(+) [RHEA:68068]
  lanosterol + 3 reduced [NADPH--hemoprotein reductase] + 3 O2 => 4,4-dimethyl-5alpha-cholesta-8,14,24-trien-3beta-ol + formate + 3 oxidized [NADPH--hemoprotein reductase] + 4 H2O + 4 H(+) [RHEA:25286]
  lanosterol + reduced [NADPH--hemoprotein reductase] + O2 => 32-hydroxylanosterol + oxidized [NADPH--hemoprotein reductase] + H2O + H(+) [RHEA:75103]
  32-hydroxylanosterol + reduced [NADPH--hemoprotein reductase] + O2 => 32-oxolanosterol + oxidized [NADPH--hemoprotein reductase] + 2 H2O + H(+) [RHEA:75107]
  32-oxolanosterol + reduced [NADPH--hemoprotein reductase] + O2 => 4,4-dimethyl-5alpha-cholesta-8,14,24-trien-3beta-ol + formate + oxidized [NADPH--hemoprotein reductase] + H2O + 2 H(+) [RHEA:75111]
  eburicol + 3 reduced [NADPH--hemoprotein reductase] + 3 O2 => 14-demethyleburicol + formate + 3 oxidized [NADPH--hemoprotein reductase] + 4 H2O + 4 H(+) [RHEA:75439]
  eburicol + reduced [NADPH--hemoprotein reductase] + O2 => 32-hydroxyeburicol + oxidized [NADPH--hemoprotein reductase] + H2O + H(+) [RHEA:75427]
  32-hydroxyeburicol + reduced [NADPH--hemoprotein reductase] + O2 => 32-oxoeburicol + oxidized [NADPH--hemoprotein reductase] + 2 H2O + H(+) [RHEA:75431]
  32-oxoeburicol + reduced [NADPH--hemoprotein reductase] + O2 => 14-demethyleburicol + formate + oxidized [NADPH--hemoprotein reductase] + H2O + 2 H(+) [RHEA:75435]
  Cofactors: heme
  Location: Membrane
Step 5 of 6: 3-keto-steroid reductase, gene ERG27 (AGR068W), UniProt Q74ZZ0, EC 1.1.1.270
  a 3beta-hydroxysteroid + NADP(+) = a 3-oxosteroid + NADPH + H(+) [RHEA:34787]
